Reaction: GDP (MNXM1103285) + an H type 3 histo-blood group antigen (MNXM167015) = GDP-beta-L-fucose (MNXM1364176) + a beta-D-galactosyl-(1->3)-N-acetyl-alpha-D-galactosaminyl derivative (MNXM730668)
Not balanced or not checked.
Compounds:
- GDP (MNXM1103285; chebi:58189), C10H12N5O11P2, charge -3, SMILES NC1=NC2=C(N=CN2[C@@H]2O[C@H](COP(=O)([O-])OP(=O)([O-])[O-])[C@@H](O)[C@H]2O)C(=O)N1
- an H type 3 histo-blood group antigen (MNXM167015; metacycM:Type-3-H-Antigen), C20H34NO15*, charge 0, SMILES [*]O[C@H]1O[C@H](CO)[C@H](O)[C@H](O[C@@H]2O[C@H](CO)[C@H](O)[C@H](O)[C@H]2O[C@@H]2O[C@@H](C)[C@@H](O)[C@@H](O)[C@@H]2O)[C@H]1NC(C)=O
- GDP-beta-L-fucose (MNXM1364176; chebi:57273), C16H23N5O15P2, charge -2, SMILES C[C@@H]1O[C@H](OP(=O)([O-])OP(=O)([O-])OC[C@H]2O[C@@H](N3C=NC4=C3N=C(N)NC4=O)[C@H](O)[C@@H]2O)[C@@H](O)[C@H](O)[C@@H]1O
- a beta-D-galactosyl-(1->3)-N-acetyl-alpha-D-galactosaminyl derivative (MNXM730668; chebi:133470), C14H24NO11*, charge 0, SMILES [*]O[C@H]1O[C@H](CO)[C@H](O)[C@H](O[C@@H]2O[C@H](CO)[C@H](O)[C@H](O)[C@H]2O)[C@H]1NC(C)=O

The same reaction in each source database:
- MetaCyc: GDP-beta-L-fucose + a type 3 histo-blood group antigen precursor disaccharide => an H type 3 histo-blood group antigen + GDP + H+

Names: GDP-Fuc:beta-D-Gal-1,3-alpha-D-GalNAc-1,3-alpha-GalNAc-diphosphoundecaprenol alpha-1,2-fucosyltransferase
EC numbers: 2.4.1.308 (GDP-Fuc:beta-D-Gal-1,3-alpha-D-GalNAc-1,3-alpha-GalNAc-diphosphoundecaprenol alpha-1,2-fucosyltransferase)
Source identifiers: MetaCyc RXN-18237
MetaNetX MNXR121526
